# PBS2

Organism: Saccharomyces cerevisiae
Source: iPTMnet
Note: the organism is that of the substrates

Substrates (phosphorylation sites) (4):
- HSP42 (heat shock protein HSP42): S213 (PhosphoGRID); S214 (PhosphoGRID); PMID 17330950, 17563356, 19779198, 21126336, 21177495, 19684113
- HBT1 (Hbt1p): S43 (PhosphoGRID); T949 (PhosphoGRID); Y362 (PhosphoGRID); PMID 19779198, 19795423, 19823750, 21177495
- JIP4 (Jip4p): S510 (PhosphoGRID); PMID 19779198, 21177495
- HOG1 (mitogen-activated protein kinase HOG1): T174 (PhosphoGRID); Y176 (PhosphoGRID); PMID 11113180, 11875433, 19684113, 20489023, 21177495, 7523111, 18407956, 19779198, 21126336
